Model depicting role of MAP kinase in cell migration
Regulation of Cell Motility by Mitogen-activated Protein Kinase. Richard L. Klemke, et al. J Cell Biol. 1997 Apr 21;137(2):481-492. PMC2139771, Figure 8

Model depicting role of MAP kinase in cell migration. Proposed signaling pathway leading from integrin or growth factor receptor ligation to activation of cell migration. This model takes into account that MAP kinase can be activated by integrins and/or growth factors. As shown in this study, once activated, MAP kinase can phosphorylate MLCK, which in turn shows enhanced activity as measured by its ability to phosphorylate MLC. This model assumes that this phosphorylated MLC regulates the cell's actin-myosin motor function, thereby facilitating contraction leading to cell movement on the extracellular matrix.

Possible Homo sapiens genes, matched automatically to the figure's text: ACTG2, ACTA1, MAP2K1, ACTG1, ACTA2, KRAS, MAPK3, ACTC1, MAP2K2, HRAS, NRAS, MLC1, MAPK1, ACTB
